Organism: Saccharomyces cerevisiae
Source: UbiBrowser, known E3 ligase substrates

Substrates (1):
- FBP1 (fructose 1,6-bisphosphate 1-phosphatase): PMID 22199232

E3 family: RING
E3 ubiquitin ligase: RMD5 (ubiquitin-protein ligase RMD5)
